MNXR189626: Galactosylglycerol galactohydrolase

Reaction: Galactosylglycerol (MNXM1102734) + H2O (WATER) = D-Galactose (MNXM1364488) + glycerol (MNXM89612)
Not balanced or not checked.
Compounds:
- Galactosylglycerol (MNXM1102734; biggM:ggl)
- H2O (WATER; mnx:WATER), H2O, charge 0, SMILES [H]O[H]
- D-Galactose (MNXM1364488; biggM:gal), C6H12O6, charge 0, SMILES OC[C@H]1O[C@H](O)[C@H](O)[C@@H](O)[C@H]1O
- glycerol (MNXM89612; chebi:17754), C3H8O3, charge 0, SMILES OCC(O)CO
EC numbers: 3.2.1.22 (alpha-galactosidase)

The same reaction in each source database:
- BiGG GGGH (Galactosylglycerol galactohydrolase): D-Galactose + Glycerol = Galactosylglycerol C9H18O8 + H2O H2O
- BiGG GGLGH (Galactosylglycerol galactohydrolase): D-Galactose + Glycerol = H2O H2O + Galactosylglycerol C9H18O8
